Metabolic Host–Microbiota Interactions in Autophagy and the Pathogenesis of Inflammatory Bowel Disease (IBD)
Metabolic Host–Microbiota Interactions in Autophagy and the Pathogenesis of Inflammatory Bowel Disease (IBD). Alexander S. Dowdell, et al. Pharmaceuticals (Basel). 2021 Aug;14(8):708. PMC8399382, F1

Defects in epithelial xenophagy responses in IBD. Shown here is the xenophagic response to luminal microbes and microbial components. These components are recognized by NOD2, which, in conjunction with IRGM, recruits components of the autophagic machinery, including ATG16L1. Upon activation, ATG16L1 associates with the ATG5-ATG12 complex to recruit LC3 in the development of the membrane enclosed phagophore. The cargo-loaded phagophore fuses with cellular lysosomes to form the autophagolysosome in the final degradation and recycling of the xenophagic cargo. Components of this pathway with known IBD-related SNPs are designated with a red asterisk.

Automatic matches of the figure's words to Homo sapiens gene names (unchecked): NOD2, IRGM, ATG16L1, ATG12, ATG5
Automatic matches of the figure's words to Mus musculus gene names (unchecked): Nod2, Atg16l1, Atg12, Atg5
